4-Nitroquinoline-1-oxide
Ameiurus nebulosus, Comparative Toxicogenomics Database, MeSH D015112

Interactions in context:
- NQO1 protein results in increased reduction of 4-Nitroquinoline-1-oxide (PMID 9310146)
- NQO1 protein results in increased susceptibility to 4-Nitroquinoline-1-oxide (PMID 9310146)
